Type: protein
Organism: Homo sapiens

Curated causal relations that act on it:
Ub:E1 (UBA1 substrate) (complex: UBA1, Ubiquitin) up-regulates the activity of [this protein] by ubiquitination.
  Evidence (PMID 34199813; Homo sapiens): The ubiquitination process is mediated sequentially by three classes of enzymes consisting of a Ub-activating enzyme E1, a Ub-conjugating enzyme E2, and a Ub ligase E3. Ub is first activated by E1 in an adenosine 5′-triphosphate (ATP)-dependent manner t

Ub:E1 (UBA6 substrate) (complex: UBA6, Ubiquitin) up-regulates the activity of [this protein] by ubiquitination.
  Evidence (PMID 34199813; Homo sapiens): The ubiquitination process is mediated sequentially by three classes of enzymes consisting of a Ub-activating enzyme E1, a Ub-conjugating enzyme E2, and a Ub ligase E3. Ub is first activated by E1 in an adenosine 5′-triphosphate (ATP)-dependent manner t

Regulated entity: UBE2W
Identifier: Q96B02
Protein name: Ubiquitin-conjugating enzyme E2 W